Organism: Homo sapiens

Subunits:
Interferon alpha/beta receptor 1 (IFNAR1, UniProt P17181). Associates with IFNAR2 to form the type I interferon receptor. Receptor for interferons alpha and beta. Binding to type I IFNs triggers tyrosine phosphorylation of a number of proteins including JAKs, TYK2, STAT proteins and IFNR alpha- and beta-subunits themselves. Can also transduce IFNB signals without the help of IFNAR2, and not activating the Jak-STAT pathway.
Interferon alpha/beta receptor 2 (IFNAR2, UniProt P48551). Associates with IFNAR1 to form the type I interferon receptor. Receptor for interferons alpha and beta. Involved in IFN-mediated STAT1, STAT2 and STAT3 activation. Isoform 1 and isoform 2 are directly involved in signal transduction due to their association with the TYR kinase, JAK1. Isoform 3 is a potent inhibitor of type I IFN receptor activity.
Interferon beta precursor (IFNB1, UniProt P01574). Has antiviral, antibacterial and anticancer activities

Enzyme or complex: IFNB1-IFNAR1-IFNAR2- complex